Organism: Mus musculus
Source: MouseCyc (gene list; steps from MetaCyc)

Steps:
1. a long-chain fatty acid + coenzyme A + ATP => a long-chain fatty acyl-CoA + diphosphate + AMP (EC 6.2.1.3)
2. a long-chain fatty acyl-CoA + NADH + H+ => a long-chain fatty aldehyde + coenzyme A + NAD+ (EC 1.2.1.-)
3. a long-chain fatty aldehyde + NADH + H+ => a long-chain fatty alcohol + NAD+ (EC 1.2.1.-)
4. a long-chain fatty acyl-CoA + a long-chain fatty alcohol => coenzyme A + a long-chain alcohol--long-chain acyl wax ester (EC 2.3.1.75)
   follows step 1

Genes (2): Dgat2, Dgat1

The pathway described above is: wax esters biosynthesis II

Identifier: PWY-5885
Synonyms: WS/DGAT biosynthesis; petunia wax biosynthesis
Pathway class: Fatty Acid and Lipid Biosynthesis
Linked pathways: a long-chain fatty acid -> very long chain fatty acid biosynthesis I
Expected taxonomic range: Bacteria; Viridiplantae; Fungi
Expected taxonomic range: Bacteria; Viridiplantae; Fungi
